Organism: Arabidopsis thaliana

Receptors in cell-cell communication lists:
1. ARA7: listed by PlantPhoneDB; from STRING
2. ATYKT62: listed by PlantPhoneDB; from STRING
3. GSL10: listed by PlantPhoneDB; from STRING
4. PIP3: listed by PlantPhoneDB; from STRING; from BIOGRID
5. RABA1c: listed by PlantPhoneDB; from STRING
6. SAR1: listed by PlantPhoneDB; from STRING; from interactome2.0
7. SYP121 (Syntaxin-121): listed by PlantPhoneDB; from STRING; from BIOGRID
8. SYP132 (Syntaxin-132): listed by PlantPhoneDB; from STRING
9. VAMP721 (Vesicle-associated membrane protein 721): listed by PlantPhoneDB; from STRING; from interactome2.0
10. VAMP724 (Vesicle-associated membrane protein 724): listed by PlantPhoneDB; from STRING; from interactome2.0
11. VAMP725 (Vesicle-associated membrane protein 725): listed by PlantPhoneDB; from STRING
12. VAMP726 (Putative vesicle-associated membrane protein 726): listed by PlantPhoneDB; from STRING
13. YKT61 (VAMP-like protein YKT61): listed by PlantPhoneDB; from STRING; from interactome2.0

Ligand: SYP61
Protein name: Syntaxin-61